Olfr152 (MGI:MGI:1313139)
GO-CAM causal activity model. Organism: Mus musculus.

Annotated activities:
- Or5i1 acts causally upstream of or within G protein-coupled receptor signaling pathway [PMID 14611657]
- Or5i1 acts causally upstream of or within sensory perception of smell [PMID 14611657]
- Or5i1 has olfactory receptor activity [PMID 14611657]
Other statements:
- Or5i1 (located in membrane) [PMID 14611657]